SynGO synapse annotation of Rps16
Organism: Mus musculus
Type: Gene Ontology causal activity model
Rationale: 14/5/2018 Pim rule: NAS_CPLX_2 rationale: Polyribosomes are present in dendritic spines (PMID:12165474, electron microscopy). The ribosome is the central holoenzyme in the process of "translation (GO:0006412)". RS16 is a generally accepted constituent of the ribosome that together with other ribosomal subunits contributes to the intrinsic activity of the ribosomal complex.. No functions of RS16 are known independent from the ribosomal complex. Inference to term "translation (GO:0006412)" occurs_in "postsynapse (GO:0098794:)" is trivial. C_ref CC: PMID:12165474 (dendritic spine head) P_inf CC: SynGO ID #3209 P_inf CC additional: - Collins et al.(2006), PMID:16635246, consensus, prep:psd - Distler et al.(2014), PMID:25211037, Table S1, prep:synapse Complex membership: RS16 protein is a fixed member of the 40S ribosomal subunit complex. - Shown in crystal structure (PMID:28138070, see Fig.1, name: us9) - GO annotations to "structural constituent of ribosome (GO:0003735)" (ISO and IEA). Experimental description: "In-depth protein profiling of the postsynaptic density from mouse hippocampus using data-independent acquisition proteomics."

Annotated activities:
1. activity of Rps16 [author statement without traceable support: PMID 25211037]
   part of: translation at postsynapse [PMID 25211037]

Gene products: Rps16